Fibroblast Growth Factor 2 Causes G2/M Cell Cycle Arrest in Ras-Driven Tumor Cells through a Src-Dependent Pathway
Fibroblast Growth Factor 2 Causes G2/M Cell Cycle Arrest in Ras-Driven Tumor Cells through a Src-Dependent Pathway. Jacqueline Salotti, et al. PLoS One. 2013;8(8):e72582. PMC3753234, F7

FGF2 normally activates FGF receptors that trigger mitogenic responses. However, in Ras-transformed cells, FGF2 activates anti-proliferative mechanisms that are dependent on the Ras oncogene, active RhoA and Src tyrosine kinases, which ultimately trigger G2/M cell cycle arrest and senescence.

Automatic matches of the figure's words to Homo sapiens gene names (unchecked): FGF2, SRC, RHOA
